cytochrome P450 family 2 subfamily AA
KEGG ortholog K17852
Symbol: CYP2AA

Functional classification:
KEGG Orthology (KO) > Brite Hierarchies > Protein families: metabolism > Cytochrome P450
Cytochrome P450 > Cytochrome P450, animal type > CYP2 family

Genes in model organisms:
Danio rerio (zebrafish): cyp2aa7, cyp2aa6, cyp2aa3, cyp2aa4, zgc:101048, cyp2aa8, cyp2aa11, cyp2aa12, cyp2aa1, cyp2aa2, cyp2aa9

References:
Kubota A et al. The cytochrome P450 2AA gene cluster in zebrafish (Danio rerio): expression of CYP2AA1 and CYP2AA2 and response to phenobarbital-type inducers. Toxicol Appl Pharmacol 272:172-9 (2013) doi:10.1016/j.taap.2013.05.017
Kirischian N et al. Phylogenetic and functional analysis of the vertebrate cytochrome p450 2 family. J Mol Evol 72:56-71 (2011) doi:10.1007/s00239-010-9402-7
